Possible Homo sapiens genes, matched automatically to the figure's text: VRK2

Caption: Therapeutic approach to inhibit mHtt aggregation. An initiating event in aggregation may conversion of mutant huntingtin to an abnormal conformation. It leads to progress through oligomeric intermediates to the formation of large aggregates. Although there are still controversies which one is more toxic between soluble oligomer and insoluble aggregates, inhibition early in the aggregation pathway would be beneficial to the cells because it may prevent the formation of putative toxic insults. Accordingly, molecular chaperones and anti-aggregation drugs are shed the light in this therapeutic intervention. Particularly, molecular chaperones not only induce proper folding of misfolded proteins by interacting with exposed hydrophobic surfaces, but also inhibit aggregation with mutant huntingtin itself. A number of HSF1 activating drugs have been developed to induce the Heat-shock proteins, but transcription of TRiC/CCT was not affected by HSF1. Thus, another pathway is necessary to modulate the TRiC/CCT levels such as inhibition of degradation pathway. Recently, one report reveals that VRK2 facilitates the TRiC/CCT protein degradation through increase of its ubiquitination. 17-allylamino-17-demethoxygeldanamycin (17-AAG), polyglutamine binding peptide 1 (QBP1), vaccinia-related kinase 2 (VRK2).
Paper: Therapeutic Approaches for Inhibition of Protein Aggregation in Huntington's Disease. Sangjune Kim, et al. Exp Neurobiol. 2014 Mar;23(1):36-44. PMC3984955, F2
Pathway figure: Therapeutic approach to inhibit mHtt aggregation
